TPRN (taperin)
Signalling relations curated in SPIKE. Organism: Homo sapiens.

Interacts with: PPP1CA (Y2H) [PMID 15231748]; CLIC1 (Y2H) [PMID 14667819]